CellML model, repository ModelEngineering/ExplorerSB: Electrogenic Properties of the Cloned Na+/Glucose Cotransporter: II. A Transport Model under Nonrapid Equilibrium Conditions

Publication: PMID 1294062

This CellML model has been curated, the units are consistent and the model runs in COR and PCEnv to replicate the published results.
Abstract: The results of the accompanying electrophysiological study of the cloned Na/glucose cotransporter from small intestine (Parent, L., Supplisson, S., Loo, D.D.F., Wright, E.M. (1992) J. Membrane Biol. 125:49-62) were evaluated in terms of a kinetic model. The steady-state and presteady-state cotransporter properties are described by a 6-state ordered kinetic model ("mirror" symmetry) with a Na:aMDG stoichiometry of 2. Carrier translocation in the membrane as well as Na and sugar binding and dissociation are treated as a function of their individual rate constants. Empty carrier translocation and Na binding/dissociation are the only steps considered to be voltage dependent. Currents were associated with the translocation of the negatively charged carrier in the membrane. Negative membrane potential facilitates sugar transport. One numerical solution was found for the 14 rate constants that account quantitatively for our experiment observations: i.e., (i) sigmoidal shape of the sugar-specific current-voltage curves (absence of outward currents and inward current saturation at high negative potentials), (ii) Na and voltage dependence of K_0.5_sugar and i_max_sugar , (iii) sugar and voltage dependence of K_0.5_Na and i_max_Na, (iv) presteady-state currents and their dependence on external Na, aMDG and membrane potential, and (v) and carrier Na leak current. We conclude that the main voltage effect is on carrier translocation. Na ions that migrate from the extracellular medium to their binding sites sense 25 to 35% of the transmembrane voltage, whereas charges associated with the carrier translocation experiences 60 to 75% of the membrane electrical field. Internal Na ion binding is not voltage dependent. In our nonrapid equilibrium model, the rate-limiting step for sugar transport is a function of the membrane potential, [Na]o and [aMDG]o. At 0 mV and at saturating [Na]o and [aMDG]o, the rate-limiting step for sugar transport is the empty carrier translocation (5 sec-1). As the membrane potential is made more negative, the empty carrier translocation gets faster and the internal Na dissociation becomes increasingly rate limiting. However, as [Na]o is decreased to less than 10 mM, the ratelimiting step is the external Na ions binding in the 0 to -150 mV potential range. At 0 mV, the external Na dissociation constant KNa' is 80 mM and decreases to 24 mM at -150 mV. The external sugar dissociation constant KNaS' is estimated to be 200 microM and voltage independent. Finally, the internal leak pathway (CNa2 translocation) is insignificant. While we cannot rule out a more complex kinetic model, the electrical properties of the cloned Na/glucose cotransporter are found to be adequately described by this 6-state kinetic model.
The original paper reference is cited below:
Electrogenic Properties of the Cloned Na+/Glucose Cotransporter: II. A Transport Model under Nonrapid Equilibrium Conditions, L. Parent, S. Supplisson, D.D.F. Loo and E.M. Wright, 1992, Journal of Membrane Biology, 125, 63-79. PubMed ID: 1294062

Component parameters
  values: k0_12 = 80000 per M2 per second, k0_21 = 500 per second, k0_23 = 100000 per M per second, k0_32 = 20 per second, k0_34 = 50 per second, k0_43 = 50 per second, k0_45 = 800 per second, k0_54 = 1.83e+07 per M per second, k0_25 = 0.3 per second, k0_52 = 1.37 per second, k0_56 = 10 per second, k0_65 = 50 per M2 per second, k0_61 = 5 per second, k0_16 = 35 per second, delta = 0.7, alpha_pp = 0, N_C = 6e+10, N_Avo = 6.022e+23 per mol, area = 1e+06 um2, n = 2, z_c = -2, z_Na = 1, F = 96485.3 C per mol, R = 8.314 J per K per mol, T = 310 kelvin
  alpha_p = 1 - delta - alpha_pp
  C_T = 1000000 * N_C / N_Avo
  mu = F * V / (R * T)
Component ion_concentrations
  values: V = -0.05 volt, Na_i = 0.02 M, Na_o = 0.1 M, glucose_i = 1e-05 M, glucose_o = 0 M
  d(V)/dtime = 0
Component rate_constants
  ks_12 = k0_12 * exp((-n) * alpha_p * mu / 2)
  k_12 = ks_12 * Na_o^n
  k_21 = k0_21 * exp(n * z_Na * alpha_p * mu / 2)
  k_23 = k0_23 * glucose_o
  k_32 = k0_32
  k_34 = k0_34 * exp((-(z_c + n)) * delta * mu / 2)
  k_43 = k0_43 * exp((z_c + n) * delta * mu / 2)
  k_45 = k0_45
  k_54 = k0_54_temp * glucose_i
  k_25 = k0_25 * exp((-(z_c + n)) * delta * mu / 2)
  k_52_temp = k0_52 * exp((z_c + n) * delta * mu / 2)
  k_56 = k0_56 * exp((-n) * z_Na * alpha_pp * mu / 2)
  k_65 = k0_65 * Na_i^n * exp(n * z_Na * alpha_pp * mu / 2)
  k_61 = k0_61 * exp(z_c * delta * mu / 2)
  k_16 = k0_16 * exp((-z_c) * delta * mu / 2)
  k_52 = k0_12 * k_25 * k0_56 * k0_61 / (k0_21 * k0_16 * k0_65)
  k0_54_temp = k0_23 * k_34 * k_45 * k_52 / (k_43 * k_32 * k_25)
Component kinetic_equations
  values: C_1 = 1.505e-08 umol, C_2 = 7.3976e-08 umol, C_3 = 2.4603e-10 umol, C_4 = 3.4444e-10 umol, C_5 = 1.5338e-09 umol, C_6_temp = 8.484e-09 umol
  d(C_1)/dtime = k_21 * C_2 + k_61 * C_6 - (k_12 + k_16) * C_1
  d(C_2)/dtime = k_12 * C_1 + k_32 * C_3 + k_52 * C_5 - (k_21 + k_23 + k_25) * C_2
  d(C_3)/dtime = k_23 * C_2 + k_43 * C_4 - (k_32 + k_34) * C_3
  d(C_4)/dtime = k_34 * C_3 + k_54 * C_5 - (k_45 + k_43) * C_4
  d(C_5)/dtime = k_45 * C_4 + k_65 * C_6 + k_25 * C_2 - (k_54 + k_52 + k_56) * C_5
  d(C_6_temp)/dtime = k_16 * C_1 + k_56 * C_5 - (k_61 + k_65) * C_6_temp
  C_6 = C_T - (C_1 + C_2 + C_3 + C_4 + C_5)
Component king_altman_states
  C1_sum = k_21 * k_32 * k_43 * k_54 * k_65 + k_21 * k_34 * k_45 * k_52 * k_65 + k_21 * k_32 * k_45 * k_52 * k_65 + k_21 * k_32 * k_43 * k_52 * k_65 + k_25 * k_34 * k_45 * k_56 * k_61 + k_23 * k_34 * k_45 * k_56 * k_61 + k_21 * k_34 * k_45 * k_56 * k_61 + k_25 * k_32 * k_45 * k_56 * k_61 + k_21 * k_32 * k_45 * k_56 * k_61 + k_25 * k_32 * k_43 * k_56 * k_61 + k_21 * k_32 * k_43 * k_56 * k_61 + k_21 * k_32 * k_43 * k_54 * k_61 + k_21 * k_34 * k_45 * k_52 * k_61 + k_21 * k_32 * k_45 * k_52 * k_61 + k_21 * k_32 * k_43 * k_52 * k_61
  C2_sum = k_16 * k_32 * k_43 * k_54 * k_65 + k_12 * k_32 * k_43 * k_54 * k_65 + k_16 * k_34 * k_45 * k_52 * k_65 + k_12 * k_34 * k_45 * k_52 * k_65 + k_16 * k_32 * k_45 * k_52 * k_65 + k_12 * k_32 * k_45 * k_52 * k_65 + k_16 * k_32 * k_43 * k_52 * k_65 + k_12 * k_32 * k_43 * k_52 * k_65 + k_12 * k_34 * k_45 * k_56 * k_61 + k_12 * k_32 * k_45 * k_56 * k_61 + k_12 * k_32 * k_43 * k_56 * k_61 + k_12 * k_32 * k_43 * k_54 * k_61 + k_12 * k_34 * k_45 * k_52 * k_61 + k_12 * k_32 * k_45 * k_52 * k_61 + k_12 * k_32 * k_43 * k_52 * k_61
  C3_sum = k_16 * k_25 * k_43 * k_54 * k_65 + k_12 * k_25 * k_43 * k_54 * k_65 + k_16 * k_23 * k_43 * k_54 * k_65 + k_12 * k_23 * k_43 * k_54 * k_65 + k_16 * k_21 * k_43 * k_54 * k_65 + k_16 * k_23 * k_45 * k_52 * k_65 + k_12 * k_23 * k_45 * k_52 * k_65 + k_16 * k_23 * k_43 * k_52 * k_65 + k_12 * k_23 * k_43 * k_52 * k_65 + k_12 * k_23 * k_45 * k_56 * k_61 + k_12 * k_23 * k_43 * k_56 * k_61 + k_12 * k_25 * k_43 * k_54 * k_61 + k_12 * k_23 * k_43 * k_54 * k_61 + k_12 * k_23 * k_45 * k_52 * k_61 + k_12 * k_23 * k_43 * k_52 * k_61
  C4_sum = k_16 * k_25 * k_34 * k_54 * k_65 + k_12 * k_25 * k_34 * k_54 * k_65 + k_16 * k_23 * k_34 * k_54 * k_65 + k_12 * k_23 * k_34 * k_54 * k_65 + k_16 * k_21 * k_34 * k_54 * k_65 + k_16 * k_25 * k_32 * k_54 * k_65 + k_12 * k_25 * k_32 * k_54 * k_65 + k_16 * k_21 * k_32 * k_54 * k_65 + k_16 * k_23 * k_34 * k_52 * k_65 + k_12 * k_23 * k_34 * k_52 * k_65 + k_12 * k_23 * k_34 * k_56 * k_61 + k_12 * k_25 * k_34 * k_54 * k_61 + k_12 * k_23 * k_34 * k_54 * k_61 + k_12 * k_25 * k_32 * k_54 * k_61 + k_12 * k_23 * k_34 * k_52 * k_61
  C5_sum = k_16 * k_25 * k_34 * k_45 * k_65 + k_12 * k_25 * k_34 * k_45 * k_65 + k_16 * k_23 * k_34 * k_45 * k_65 + k_12 * k_23 * k_34 * k_45 * k_65 + k_16 * k_21 * k_34 * k_45 * k_65 + k_16 * k_25 * k_32 * k_45 * k_65 + k_12 * k_25 * k_32 * k_45 * k_65 + k_16 * k_21 * k_32 * k_45 * k_65 + k_16 * k_25 * k_32 * k_43 * k_65 + k_12 * k_25 * k_32 * k_43 * k_65 + k_16 * k_21 * k_32 * k_43 * k_65 + k_12 * k_25 * k_34 * k_45 * k_61 + k_12 * k_23 * k_34 * k_45 * k_61 + k_12 * k_25 * k_32 * k_45 * k_61 + k_12 * k_25 * k_32 * k_43 * k_61
  C6_sum = k_16 * k_25 * k_34 * k_45 * k_56 + k_12 * k_25 * k_34 * k_45 * k_56 + k_16 * k_23 * k_34 * k_45 * k_56 + k_12 * k_23 * k_34 * k_45 * k_56 + k_16 * k_21 * k_34 * k_45 * k_56 + k_16 * k_25 * k_32 * k_45 * k_56 + k_12 * k_25 * k_32 * k_45 * k_56 + k_16 * k_21 * k_32 * k_45 * k_56 + k_16 * k_25 * k_32 * k_43 * k_56 + k_12 * k_25 * k_32 * k_43 * k_56 + k_16 * k_21 * k_32 * k_43 * k_56 + k_16 * k_21 * k_32 * k_43 * k_54 + k_16 * k_21 * k_34 * k_45 * k_52 + k_16 * k_21 * k_32 * k_45 * k_52 + k_16 * k_21 * k_32 * k_43 * k_52
  C_sum = C1_sum + C2_sum + C3_sum + C4_sum + C5_sum + C6_sum
  C1 = C_T * C1_sum / C_sum
  C2 = C_T * C2_sum / C_sum
  C3 = C_T * C3_sum / C_sum
  C4 = C_T * C4_sum / C_sum
  C5 = C_T * C5_sum / C_sum
  C6 = C_T * C6_sum / C_sum
Component NBC_current
  I_NaGl_pSS = (-F) * (n * z_Na * alpha_p * (k_12 * C_1 - k_21 * C_2) + z_c * delta * (k_16 * C_1 - k_61 * C_6) + n * z_Na * alpha_pp * (k_56 * C_5 - k_65 * C_6))
  I_NaGl_SS = (-F) * (z_c * (k_16 * C1 - k_61 * C6) + (z_c + z_Na * n) * (k_25 * C2 - k_52 * C5) + (z_c + z_Na * n) * (k_34 * C3 - k_43 * C4))
Component phenomonological_constants
  lambda = ks_12 * k0_23 * k_43 * k_54 * k_65 + ks_12 * k0_23 * k_34 * k_54 * k_65 + ks_12 * k0_23 * k_45 * k_52 * k_65 + ks_12 * k0_23 * k_43 * k_52 * k_65 + ks_12 * k0_23 * k_34 * k_52 * k_65 + ks_12 * k0_23 * k_34 * k_45 * k_65 + ks_12 * k0_23 * k_45 * k_56 * k_61 + ks_12 * k0_23 * k_43 * k_56 * k_61 + ks_12 * k0_23 * k_34 * k_56 * k_61 + ks_12 * k0_23 * k_43 * k_54 * k_61 + ks_12 * k0_23 * k_34 * k_54 * k_61 + ks_12 * k0_23 * k_45 * k_52 * k_61 + ks_12 * k0_23 * k_43 * k_52 * k_61 + ks_12 * k0_23 * k_34 * k_52 * k_61 + ks_12 * k0_23 * k_34 * k_45 * k_61 + ks_12 * k0_23 * k_34 * k_45 * k_56
  chi = 1 / lambda * (ks_12 * k_32 * k_43 * k_54 * k_65 + ks_12 * k_25 * k_43 * k_54 * k_65 + ks_12 * k_25 * k_34 * k_54 * k_65 + ks_12 * k_25 * k_32 * k_54 * k_65 + ks_12 * k_34 * k_45 * k_52 * k_65 + ks_12 * k_32 * k_45 * k_52 * k_65 + ks_12 * k_32 * k_43 * k_52 * k_65 + ks_12 * k_25 * k_34 * k_45 * k_65 + ks_12 * k_25 * k_32 * k_45 * k_65 + ks_12 * k_25 * k_32 * k_43 * k_65 + ks_12 * k_34 * k_45 * k_56 * k_61 + ks_12 * k_32 * k_45 * k_56 * k_61 + ks_12 * k_32 * k_43 * k_56 * k_61 + ks_12 * k_32 * k_43 * k_54 * k_61 + ks_12 * k_25 * k_43 * k_54 * k_61 + ks_12 * k_25 * k_34 * k_54 * k_61 + ks_12 * k_25 * k_32 * k_54 * k_61 + ks_12 * k_34 * k_45 * k_52 * k_61 + ks_12 * k_32 * k_45 * k_52 * k_61 + ks_12 * k_32 * k_43 * k_52 * k_61 + ks_12 * k_25 * k_34 * k_45 * k_61 + ks_12 * k_25 * k_32 * k_45 * k_61 + ks_12 * k_25 * k_32 * k_43 * k_61 + ks_12 * k_25 * k_34 * k_45 * k_56 + ks_12 * k_25 * k_32 * k_45 * k_56 + ks_12 * k_25 * k_32 * k_43 * k_56)
  beta = 1 / lambda * (k0_23 * k_16 * k_43 * k_54 * k_65 + k0_23 * k_16 * k_34 * k_54 * k_65 + k0_23 * k_16 * k_45 * k_52 * k_65 + k0_23 * k_16 * k_43 * k_52 * k_65 + k0_23 * k_16 * k_34 * k_52 * k_65 + k0_23 * k_16 * k_34 * k_45 * k_65 + k0_23 * k_34 * k_45 * k_56 * k_61 + k0_23 * k_16 * k_34 * k_45 * k_56)
  alpha = 1 / lambda * (k_21 * k_32 * k_43 * k_54 * k_65 + k_16 * k_32 * k_43 * k_54 * k_65 + k_16 * k_25 * k_43 * k_54 * k_65 + k_16 * k_21 * k_43 * k_54 * k_65 + k_16 * k_25 * k_34 * k_54 * k_65 + k_16 * k_21 * k_34 * k_54 * k_65 + k_16 * k_25 * k_32 * k_54 * k_65 + k_16 * k_21 * k_32 * k_54 * k_65 + k_21 * k_34 * k_45 * k_52 * k_65 + k_16 * k_34 * k_45 * k_52 * k_65 + k_21 * k_32 * k_45 * k_52 * k_65 + k_16 * k_32 * k_45 * k_52 * k_65 + k_21 * k_32 * k_43 * k_52 * k_65 + k_16 * k_32 * k_43 * k_52 * k_65 + k_16 * k_25 * k_34 * k_45 * k_65 + k_16 * k_21 * k_34 * k_45 * k_65 + k_16 * k_25 * k_32 * k_45 * k_65 + k_16 * k_21 * k_32 * k_45 * k_65 + k_16 * k_25 * k_32 * k_43 * k_65 + k_16 * k_21 * k_32 * k_43 * k_65 + k_25 * k_34 * k_45 * k_56 * k_61 + k_21 * k_34 * k_45 * k_56 * k_61 + k_25 * k_32 * k_45 * k_56 * k_61 + k_21 * k_32 * k_45 * k_56 * k_61 + k_25 * k_32 * k_43 * k_56 * k_61 + k_21 * k_32 * k_43 * k_56 * k_61 + k_21 * k_32 * k_43 * k_54 * k_61 + k_21 * k_34 * k_45 * k_52 * k_61 + k_21 * k_32 * k_45 * k_52 * k_61 + k_21 * k_32 * k_43 * k_52 * k_61 + k_16 * k_25 * k_34 * k_45 * k_56 + k_16 * k_21 * k_34 * k_45 * k_56 + k_16 * k_25 * k_32 * k_45 * k_56 + k_16 * k_21 * k_32 * k_45 * k_56 + k_16 * k_25 * k_32 * k_43 * k_56 + k_16 * k_21 * k_32 * k_43 * k_56 + k_16 * k_21 * k_32 * k_43 * k_54 + k_16 * k_21 * k_34 * k_45 * k_52 + k_16 * k_21 * k_32 * k_45 * k_52 + k_16 * k_21 * k_32 * k_43 * k_52)
  gamma = 1 / lambda * (k_16 * k_21 * k_32 * k_43 * k_54 * k_65 + k_16 * k_21 * k_34 * k_45 * k_52 * k_65 + k_16 * k_21 * k_32 * k_45 * k_52 * k_65 + k_16 * k_21 * k_32 * k_43 * k_52 * k_65)
  phi = 1 / lambda * ((-ks_12) * k_25 * k_34 * k_45 * k_56 * k_61 - ks_12 * k_25 * k_32 * k_45 * k_56 * k_61 - ks_12 * k_25 * k_32 * k_43 * k_56 * k_61)
  epsilon = 1 / lambda * (-ks_12) * k0_23 * k_34 * k_45 * k_56 * k_61
  Imax_gluc = 2 * F * C_T * epsilon * Na_o^2 / (beta + Na_o^2)
  Imax_Na = 2 * F * C_T * (phi + epsilon * glucose_o) / (chi + glucose_o)
  Khalf_gluc = (alpha + chi * Na_o^2) / (beta + Na_o^2)
  Khalf_Na_sq = (alpha + beta * glucose_o) / (chi + glucose_o)
  Khalf_Na = sqrt(Khalf_Na_sq)